Reaction: a 2'-deoxyribonucleoside 5'-phosphate (MNXM6057) + Nucleoside (MNXM730848) = Deoxynucleoside (MNXM734512) + Nucleotide (MNXM735417)
Not balanced or not checked.
Compounds:
- a 2'-deoxyribonucleoside 5'-phosphate (MNXM6057; chebi:65317), C5H8O6P*, charge -2, SMILES [*][C@H]1C[C@H](O)[C@@H](COP(=O)([O-])[O-])O1
- Nucleoside (MNXM730848; seedM:cpd00595), C5H9O4*, charge 0, SMILES [*][C@@H]1O[C@H](CO)[C@@H](O)[C@H]1O
- Deoxynucleoside (MNXM734512; seedM:cpd01529), C5H9O3*, charge 0, SMILES [*][C@H]1C[C@H](O)[C@@H](CO)O1
- Nucleotide (MNXM735417; seedM:cpd11634)

The same reaction in each source database:
- ModelSEED: Deoxynucleoside + Nucleotide = Deoxynucleoside 5'-phosphate + Nucleoside

Names: nucleotide:nucleoside 5'-phosphotransferase; R07341; nucleoside phosphotransferase
EC numbers: 2.7.1.77 (nucleoside phosphotransferase)
Source identifiers: ModelSEED rxn07242
MetaNetX MNXR149876
